Relations of Homo sapiens PHEX in Comparative Toxicogenomics Database, through Pathway Commons
Pathway Commons computed the links between genes from records about chemicals. Many just mean that two genes share a chemical or a treatment in the cited papers.

PHEX catalyses a step that precedes the step catalysed by FGF23 [PMID 11409890, 16011465, 27432882]; HEXA [PMID 11392526, 11805167]; PTH [PMID 16011465, 27432882]; SLC20A1 [PMID 15641067, 16011465, 17494632]; SLC20A2 [PMID 16011465, 17494632]; XPR1 [PMID 16011465, 25938945].
PHEX controls production of phosphate [PMID 16011465].
PHEX is affected by Aflatoxin B2 alpha [PMID 30157460]; Arsenic [PMID 32525701]; CGP 52608 [PMID 28238834]; Copper [PMID 20971185]; N(alpha)-methyl-L-tryptophan [PMID 31054353]; aflatoxin B1 [PMID 30157460]; aflatoxin M1 [PMID 30928695]; aluminium oxide [PMID 19464052]; aristolochic acid A [PMID 33212167]; atrazine [PMID 18585445]; avobenzone [PMID 31016361]; benzo[a]pyrene [PMID 22228805, 30157460, 32234424]; butanal [PMID 26079696]; cisplatin [PMID 27392435]; glycerol 2-phosphate [PMID 18500657]; levamisole [PMID 18500657]; phosphate [PMID 15542045]; phosphonoformic acid [PMID 18500657]; silicon dioxide [PMID 25351596, 25895662]; sodium arsenite [PMID 19000923, 29301061, 34032870].
PHEX is in a complex with RORA.